Skin cancers (BCC, SCC, Merkel cell carcinoma) in EAI induced by infrared radiation (IRR)
Erythema ab igne—A Potential Cutaneous Marker of Chronic Heat Use in Patients with Endometriosis: A Narrative Literature Review and a Case Report. Francesca Scurtu, et al. Life (Basel). 2025 Oct;15(10). PMC12565542, F1

Skin cancers (BCC, SCC, Merkel cell carcinoma) in EAI induced by infrared radiation (IRR). The heat shock response inhibits apoptosis (via JNK and p53) and stimulates cell proliferation via the NRAS/BRAF/MEK/ERK pathway

Text mining of the figure suggests these Homo sapiens genes: MAPK8, MAPK9, MAPK10, TP53, TP63, TP73, NRAS, BRAF, EPHB2, MAPK1, MAPK3, MAP2K7, MAP2K1, MAP2K2, SERPINB3
